Organism: Arabidopsis thaliana
Source: AGRIS AtRegNet

Targets (2):
- GXM3 (AT1G09610), glucuronoxylan 4-O-methyltransferase-like protein (DUF579): direct, Taylor-Teeples et al. 2014, PMID 25533953
- IRX6 (AT5G15630), COBRA-like extracellular glycosyl-phosphatidyl inositol-anchored protein family: direct, Taylor-Teeples et al. 2014, PMID 25533953

Regulon: LEP regulon
Regulator gene: AT5G13910, Integrase-type DNA-binding superfamily protein
